Regulon: TPP regulon
Species: Blautia hansenii DSM 20583
Database: RegPrecise 3
Biological process: Thiamine biosynthesis
Effector: Thiamine pyrophosphate
Regulator family: RF00059
Regulog: TPP - Clostridia-3
Regulator type: RNA regulatory element
Size: 4 genes in 3 operons
Method: comparative genomics reconstruction; positions are relative to the first gene's start codon

Regulated operons:
Operon thiT
  Element: AGAATAAGAAGGGGA... at -141 (score 64.3)
  thiT (BLAHAN_02691): Substrate-specific component ThiT of thiamin ECF transporter
Operon thiE-thiD
  Element: TTAAAGTCAGCAGGG... at -151 (score 67.5)
  thiE (BLAHAN_02471): Thiamin-phosphate pyrophosphorylase (EC 2.5.1.3)
  thiD (BLAHAN_02470): Phosphomethylpyrimidine kinase (EC 2.7.4.7)
Operon thiC
  Element: AAAAACAACCAGGGA... at -175 (score 68.7)
  thiC (BLAHAN_01030): Thiamin biosynthesis protein ThiC
